N-Acetyl-D-allosamine
KEGG compound C21039
Also called: 2-Acetamido-2-deoxy-D-allopyranose

Properties:
  Formula: C8H15NO6
  Exact mass: 221.0899
  Mol weight: 221.21

Cross-references:
  PubChem: 254816264
  PDB-CCD: NAA[PDBj]
